Organism: Mus musculus
Source: TRRUST v2
Content: regulatory links found by sentence-based text mining and checked by hand

Activated targets (2):
- Tpt1 (tumor protein, translationally-controlled 1): PMID 14755691
- Tgfb1 (transforming growth factor, beta 1): PMID 18762808

Repressed targets (1):
- Ccl2 (C-C motif chemokine ligand 2): PMID 14752027

Targets, direction not stated (2):
- Ar (androgen receptor): PMID 10075738
- Rgcc (regulator of cell cycle): PMID 21613609

Transcription factor: Tgfb1i1 (transforming growth factor beta 1 induced transcript 1)
